Organism: Homo sapiens
Source: HGNC, functional category of intercellular communication
Parent category: receptor

Members (7):
GHSR, KISS1R, MLNR, PRLHR, QRFPR, TRHR, UTS2R

Category: peptide